Non-Convulsive Status Epilepticus
Organism: Homo sapiens
Source: DisGeNet, disease

Members (67):
1. ABCC2, ANK3, AQP4, ATP2A2, BDNF, BECN1, CASP1, CASP3, CASP8, CAT, CCL2, CCL3, CCR10, CCR2, CCR3, CCR7, CCR8, CCR9, CD40, CDH2, CNR1, CRH, DMD, EIF2AK2, EIF2AK3, EIF2S1, EPO, FOS, GAP43, GDNF, GRIA2, GRM1, GRM5, HMOX1, HSPB1, IL1RN, JUN, JUNB, JUND, KCNK5, KCNMA1, LAMP2, MEF2C, NGF, NOS1, NOS2, NTF3, NTRK2, NTRK3, PDXK
2. PNPO, PTGS2, PTK2B, RET, SCN8A, SLC12A5, SLC8A1, SLC8A3, SNTA1, SRC, SSTR1, SSTR2, SSTR3, SSTR4, SSTR5, TNF, VEGFA